Saralasin acetate (USAN)
KEGG drug D04126
Also called: Sarenin (TN)

## Properties
  Formula: C42H65N13O10. (C2H4O2)x. xH2O
  Type: Peptide
  Sequence: CH3-Gly Arg Val Tyr Val His Pro Ala

## Efficacy
  Antihypertensive, Angiotensin II receptor antagonist

## Targets
  AGTR1
  AGTR2

## Pathways of the targets
  Neuroactive ligand-receptor interaction (hsa04080)
  Vascular smooth muscle contraction (hsa04270)
  Renin-angiotensin system (hsa04614)

## Interactions
  Drug interaction

## Class
  Cardiovascular agent
  DG01925  Renin-angiotensin system inhibitor
  DG01495  Angiotensin II receptor antagonist
  DG03231  Antihypertensive
  DG01495  Angiotensin II receptor antagonist

## Classification
  Drug groups > Cardiovascular agent > DG01925  Renin-angiotensin system inhibitor > DG01495  Angiotensin II receptor antagonist
  Drug groups > Cardiovascular agent > DG03231  Antihypertensive > DG01495  Angiotensin II receptor antagonist
  Target-based classification of drugs > G Protein-coupled receptors > Rhodopsin family > Angiotensin > AGTR1
  Target-based classification of drugs > G Protein-coupled receptors > Rhodopsin family > Angiotensin > AGTR2

## Comment
  Angiotensin II receptor antagonist, peptide type

## Cross-references
  CAS: 39698-78-7
  PubChem: 17398030
  LigandBox: D04126
